FabT regulon
Streptococcus suis 05ZYH33, RegPrecise 3

Biological process: Fatty acid biosynthesis
Effector: Long-chain acyl-ACP
Regulator family: MarR
Regulator locus tag: SSU05_1808
Regulog: FabT - Streptococcaceae
Regulator type: Transcription factor
Regulation mode: repressor
Size: 14 genes in 3 operons
Method: comparative genomics reconstruction; positions are relative to the first gene's start codon

Regulated operons:
- fabK-fabD-fabG-fabF-accB-fabZ-accC-accD-accD-accA. Sites: ACTTTGATAATCAAAAC at -127 (score 5.2); GATTTGATATTCAAATG at -50 (score 5.3). Genes: fabK (SSU05_1805): Enoyl-[acyl-carrier-protein] reductase [FMN] (EC 1.3.1.9); fabD (SSU05_1804): Malonyl CoA-acyl carrier protein transacylase (EC 2.3.1.39); fabG (SSU05_1803): 3-oxoacyl-[acyl-carrier protein] reductase (EC 1.1.1.100); fabF (SSU05_1802): 3-oxoacyl-[acyl-carrier-protein] synthase, KASII (EC 2.3.1.41); accB (SSU05_1801): Biotin carboxyl carrier protein of acetyl-CoA carboxylase (EC 6.4.1.2); fabZ (SSU05_1800): (3R)-hydroxymyristoyl-[acyl carrier protein] dehydratase (EC 4.2.1.-); accC (SSU05_1799): Biotin carboxylase of acetyl-CoA carboxylase (EC 6.3.4.14); accD (SSU05_1798): Acetyl-coenzyme A carboxyl transferase beta chain (EC 6.4.1.2); accD (SSU05_1797): Acetyl-coenzyme A carboxyl transferase beta chain (EC 6.4.1.2); accA (SSU05_1796): Acetyl-coenzyme A carboxyl transferase alpha chain (EC 6.4.1.2).
- fabM. Site: GTTTTGATATTCAAATC at -53 (score 5). Genes: fabM (SSU05_1809): enoyl-CoA hydratase.
- fabT-fabH-acpP. Sites: TGTTTGACAATCAAAGT at -60 (score 5.3); ACTTTGACTATCAAAGT at -31 (score 6). Genes: fabT (SSU05_1808): Fatty acid biosynthesis transcriptional regulator FabT, MarR family; fabH (SSU05_1807): 3-oxoacyl-[acyl-carrier-protein] synthase, KASIII (EC 2.3.1.41); acpP (SSU05_1806): Acyl carrier protein.
